Reaction: Diacylglycerol(plasmodium,C18:2,C18:2) + phosphate = Phosphatidic acid(plasmodium,C18:2,C18:2) + H2O
Not balanced or not checked.
Compounds:
- Diacylglycerol(plasmodium,C18:2,C18:2) (MNXM1092781; biggM:dag_pf_18_2_18_2)
- phosphate (MNXM9; chebi:43474), HO4P, charge -2, SMILES [H]OP(=O)([O-])[O-]
- Phosphatidic acid(plasmodium,C18:2,C18:2) (MNXM1093606; biggM:pa_pf_18_2_18_2)
- H2O (WATER; mnx:WATER), H2O, charge 0, SMILES [H]O[H]

The same reaction in each source database:
- BiGG: Phosphate + Diacylglycerol(plasmodium,C18:2,C18:2) = H2O H2O + Phosphatidic acid(plasmodium,C18:2,C18:2)

Names: Phosphatidic acid phosphatase(C18:2,C18:2)

Source identifiers: BiGG PPAP_18_2_18_3
MetaNetX MNXR162293
